UMP biosynthesis I

Organism: Arabidopsis thaliana
Source: AraCyc PMN 17

Steps:
1. 2 ATP + L-glutamine + hydrogen carbonate + H2O => L-glutamate + carbamoyl phosphate + 2 ADP + phosphate + 2 H+ (EC 6.3.5.5; CARBPSYN-RXN)
   no enzyme is linked to this step in the database
2. L-aspartate + carbamoyl phosphate => H+ + N-carbamoyl-L-aspartate + phosphate (EC 2.1.3.2; ASPCARBTRANS-RXN)
   enzyme: aspartate carbamoyltransferase, encoded by AT3G20330; evidence: PMID 8041358. Note: The cDNA encoding aspartate carbamoyltransferase in Arabidopsis thaliana has been isolated and partly functionally characterized. Its molecular function of N-carbamoyl-L-aspartate from aspartate and carbamoyl-phosphate has been demonstrated by functionally complementing a auxotrophic yeast mutant deficient in the aspartate carbamoyltransferase activity [PMID 8041358].
3. H+ + N-carbamoyl-L-aspartate <=> (S)-dihydroorotate + H2O (EC 3.5.2.3; DIHYDROOROT-RXN)
   enzyme: dihydroorotase, encoded by AT4G22930; evidence: PMID 12369616. Note: Dihydroorotase is an enzyme involved in pyrimidine biosynthesis. The activity of this enzyme from Arabidopsis has been demonstrated through functional complementation of an E.coli pyrC mutant, and through direct measurement of dihydroorotase activity in pyrC mutants expressing this enzyme [PMID 12369616].
4. an electron-transfer quinone + (S)-dihydroorotate [in] => an electron-transfer quinol + orotate [in] (EC 1.3.5.2; DIHYDROOROTATE-DEHYDROGENASE-RXN)
   enzyme: dihydroorotate dehydrogenase, encoded by AT5G23300; evidence: PMID 12372626, 1303803. Note: The cDNA encoding dihydroorotic dehydrogenase has been identified in and partly characterized from Arabidopsis thaliana. The molecular function of oxidizing dihydroorotate to form orotate has been demonstrated by functional complementation of an auxotrophic yeast mutant deficient in this activity [PMID 1303803]. In addition, the purified recombinant protein expressed in E. coli was shown to carry out the oxidation however the endogenous electron acceptor has not yet been established. The characterization of dihydroorotic dehydrogenase in Arabidopsis revealed significant differences to their animal counterpart protein as specific inhibitors working in animals have no effects in the plant enzyme [PMID 12372626].
5. 5-phospho-α-D-ribose 1-pyrophosphate + orotate <=> orotidine 5'-phosphate + pyrophosphate (EC 2.4.2.10; OROPRIBTRANS-RXN)
   enzyme: UMP synthase (orotate phosphoribosyltransferase), encoded by AT3G54470; evidence: PMID 8041358. Note: The cDNA encoding the bi-functional UMP synthase expressing orotate phosphoribosyltransferase and orotidine-5'-phosphate decarboxylase activity catalyzing the fifth and sixth step in the de novo pyrimidine ribonucleotide biosynthesis has been isolated and partly functionally characterized in Arabidopsis thaliana. Its molecular function(s) of both forming orotidine-5'-monophosphate (OMP) using PRPP and decarboxylating OMP to UMP in the final step has been demonstrated by functionally complementing auxotrophic yeast mutants deficient in both activities [PMID 8041358].
6. orotidine 5'-phosphate + H+ => UMP + CO2 (EC 4.1.1.23; OROTPDECARB-RXN)
   enzyme: UMP synthase (orotidine-5'-phosphate decarboxylase activity), encoded by AT3G54470; evidence: PMID 8041358. Note: The cDNA encoding the bi-functional UMP synthase expressing orotate phosphoribosyltransferase and orotidine-5'-phosphate decarboxylase activity catalyzing the fifth and sixth step in the de novo pyrimidine ribonucleotide biosynthesis has been isolated and partly functionally characterized in Arabidopsis thaliana. Its molecular function(s) of both forming orotidine-5'-monophosphate (OMP) using PRPP and decarboxylating OMP to UMP in the final step has been demonstrated by functionally complementing auxotrophic yeast mutants deficient in both activities [PMID 8041358].

Genes (6): PYRB, PYR4, PYRD, AT3G54470, CARB, CARA

Identifier: PWY-5686
Pathway class: UMP Biosynthesis
Part of: superpathway of pyrimidine ribonucleotides de novo biosynthesis
Linked pathways: L-glutamine -> L-glutamine biosynthesis I; L-aspartate -> L-aspartate biosynthesis; UMP -> UTP and CTP de novo biosynthesis
References: PMID 16669783, 8041358, 7579161, 22474184

Summary:
Supporting evidence for this pathway in Arabidopsis thaliana col: This pathway is on the list of Common Viridiplantae Pathways (CVP) generated for the COMET project, which includes pathways that are thought to be present in all or most Viridiplantae species including algae. All UPP pathways are automatically imported into databases regardless of Pathologic predictions. Summary from MetaCyc: General Background Pyrimidine and purine nucleoside triphosphates are the activated precursors of DNA and RNA. The pyrimidine deoxyribonucleoside triphosphates dCTP and dTTP are incorporated into DNA while the pyrimidine ribonucleoside triphosphates CTP and UTP are incorporated into RNA. In addition, mono- or diphosphorylated forms of pyrimidine nucleotides activate other molecules, as in CMP-3-deoxy-β-D-manno-octulosonate, UDP-α-D-glucose, and dTDP-α-D-fucopyranose, for use in biosynthesis of polysaccharides, glycoproteins and phospholipids [PMID 9576794, 12369616, 16024685, 16669783]. The de novo biosynthetic pathways of pyrimidine nucleotides consume relatively large amounts of high energy phosphate and reducing power, and thus organisms prefer to use salvage pathways when possible. Salvage pathways reutilize exogenous free bases and nucleosides, and some of the resulting pyrimidine nucleotides can enter the de novo biosynthesis pathways to form other nucleotides (see pyrimidine ribonucleosides salvage I, pyrimidine nucleobases salvage I and pyrimidine deoxyribonucleosides salvage).However, the de novo biosynthetic pathways are necessary when exogenous precursors are limiting. In order to conserve resources, the de novo pathways are regulated both by allosteric enzymes and at the gene expression level. These essential, evolutionarily conserved biosynthetic and salvage pathways are found in both prokaryotes and eukaryotes. L-aspartate, a precursor of pyrimidine ribonucleotides, is derived from oxaloacetate, which is generated in the TCA cycle. About This Pathway The de novo pyrimidine nucleotide biosynthetic pathway converts hydrogen carbonate, L-glutamine, L-aspartate and 5-phospho-α-D-ribose 1-pyrophosphate (PRPP) to UMP (uridine 5'-monophosphate), a pyrimidine nucleotide that can be subsequently converted to all other pyrimidine nucleotides (see UTP and CTP de novo biosynthesis). The first enzyme, EC 6.3.5.5, forms carbamoyl phosphate, which is not only an intermediate of pyrimidine synthesis but also a precursor for the synthesis of amino acids such as L-arginine, L-citrulline and L-canavanine. The pathway continues with the condensation of carbamoyl phosphate with L-aspartate to form N-carbamoyl-L-aspartate [PMID 8041358]. The products is cyclized to (S)-dihydroorotate, the first intermediate that contains a pyrimidine ring. The next step, the oxidation of (S)-dihydroorotate to orotate is carried out by different enzymes in different organisms. In general, Gram-positive bacteria and fungi contain class 1 enzymes, which are cytosolic, include FMN cofators, and use fumarate or NAD(P)+ as electron acceptors (EC 1.3.98.1, EC 1.3.1.14, or EC 1.3.1.15). Gram-negative bacteria and eukaryotes possess class 2 enzymes, which are membrane bound and use a quinone as electron acceptor (EC 1.3.5.2). The final two steps, the condensation of orotate with PRPP forming orotidine 5'-phosphate (OMP) followed by the decarboylation of OMP to UMP, are carried out by the enzymes EC 2.4.2.10 and EC 4.1.1.23. The last step is considered the rate-limiting step of the overall de novo biosynthesis of pyrimidine nucleotides [PMID 7579161]. In plants, the two initial enzymatic reactions of this pathway occur in the plastids, while all of the remaining reactions occur in the cytosol and mitochondria [PMID 22474184]. This implies that N-carbamoyl-L-aspartate must be exported from the plastids. A plastidic nucleobase transporter specific for uracil (a precursor for pyrimidine salvage pathways) has been reported [PMID 22474184]. Since the reaction catalyzed by dihydroorotate dehydrogenase occurs in the mitochondria, transporters for both (S)-dihydroorotate and orotate must exist, although they have not been identified yet. The de novo biosynthesis of pyrimidine nucleotides appears to be one of the most ancient biochemical pathways as it is evolutionary conserved in all species. Although the enzymatic steps in this pathway are conserved throughout all organisms (with the exception of the oxidation of (S)-dihydroorotate to orotate), some differences in the enzymes do exist. For example, in plants and bacteria the three steps leading from carbamoyl phosphate to orotate are catalyzed by three different proteins, while in mammals they are catalyzed by the single multifunctional CAD protein [PMID 8619816]. Similarly, the last two steps of the pathway are carried out by a bi-functional enzyme (orotate phosphoribosyltransferase) in plants and animals [PMID 2876681, 7579161, 9878395] whereas bacteria express two separate proteins for that purpose.
